Organism: Herpetosiphon aurantiacus (strain ATCC 23779 / DSM 785 / 114-95)

Sub-pathway: L-glutamate 5-semialdehyde from L-glutamate
Step 1 of 2: Glutamate 5-kinase, gene proB (Haur_3206), UniProt A9B6X5, EC 2.7.2.11
  L-glutamate + ATP = L-glutamyl 5-phosphate + ADP [RHEA:14877]
  Location: Cytoplasm
  Function: Catalyzes the transfer of a phosphate group to glutamate to form L-glutamate 5-phosphate.
  Evidence for the pathway: by sequence model

Pathway: L-proline biosynthesis (amino-acid biosynthesis) in Herpetosiphon aurantiacus (strain ATCC 23779 / DSM 785 / 114-95).
